(3E)-tetradec-3-enoyl-CoA (cpd34463) in ModelSEED biochemistry

formula C35H56N7O17P3S, charge -4, mass 971.845; SMILES CCCCCCCCCC/C=C/CC(=O)SCCNC(=O)CCNC(=O)[C@H](O)C(C)(C)COP(=O)([O-])OP(=O)([O-])OC[C@H]1O[C@@H](n2cnc3c(N)ncnc32)[C@H](O)[C@@H]1OP(=O)([O-])[O-]; InChIKey SSOCUKXLUZQJHU-CTFJFIKLSA-J

Synonyms: (3E)-tetradecenoyl-CoA; (3E)-tetradecenoyl-coenzyme A(4-); 3-trans-tetradecenoyl-CoA; trans-3-tetradecenoyl-CoA(4-); trans-3-tetradecenoyl-coenzyme A(4-)

MetaCyc CPD-15567; ChEBI 87710

Formed in:
- NADPH + H+ + (2E,4E)-tetradeca-2,4-dienoyl-CoA => NADP + (3E)-tetradec-3-enoyl-CoA (rxn48154)
Consumed in:
- (3E)-tetradec-3-enoyl-CoA <=> (2E)-Tetradecenoyl-CoA (rxn42267)